MNXR111236: L-cysteate bisulfite-lyase (deaminating)

Reaction: H(+) (MNXM1) + pyruvate (MNXM23) + sulfite (MNXM726339) + NH4(+) (MNXM729302) = L-cysteate (MNXM713) + H2O (WATER)
Mass and charge balanced.
EC numbers: 4.4.1.25 (D-cysteate sulfo-lyase)

The same reaction in each source database:
- KEGG R07634 (L-cysteate bisulfite-lyase (deaminating)): L-Cysteate + H2O <=> Pyruvate + HSO3- + Ammonia
- MetaCyc 4.4.1.25-RXN: L-cysteate + H2O => sulfite + pyruvate + ammonium + H+
- Rhea 13441: D-cysteate + H2O = sulfite + pyruvate + NH4(+) + H(+)
- ModelSEED rxn07450 (L-cysteate bisulfite-lyase (deaminating); CuyA; L-cysteate bisulfite-lyase (deaminating, pyruvate-forming); L-cysteate sulfo-lyase; L-cysteate sulfo-lyase (deaminating); R07634): H2O + L-Cysteate = NH3 + Pyruvate + Sulfite
- ModelSEED rxn46857: H2O + L-Cysteate = Pyruvate + Sulfite + NH4+
